Curated chemical-gene interactions, Comparative Toxicogenomics Database (part 1 of 2)
Organism: Rattus norvegicus

The compound results in increased expression of mRNA:
- Irf3, Myd88, Ticam1, Tlr2, Tlr4 (PMID 29405769)
- Il10, Il4 (PMID 26645134)

The compound results in decreased expression of mRNA:
- Ifng, Il1b, Il6, Tnf (PMID 26645134)

The compound results in decreased expression of protein:
- Ifng, Il1b, Il6, Tnf (PMID 22450443)

The compound results in increased expression of protein:
- Il1b, Tnf (PMID 29405769)
- Il10 (PMID 22450443)
- Il4 (PMID 26645134)

The compound results in increased activity of protein:
- Cat (PMID 22450443)
- G6pd (PMID 33832332)

The compound results in decreased activity of protein:
- Mpo (PMID 22450443)

Interactions in context:
- the compound inhibits the reaction [3-nitropropionic acid results in increased activity of ACHE protein] (PMID 27206696)
- the compound inhibits the reaction [[bisphenol F co-treated with bisphenol S co-treated with bisphenol B] promotes the reaction [NG-Nitroarginine Methyl Ester results in increased activity of ACHE protein]] (PMID 39577800)
- the compound inhibits the reaction [[bisphenol F co-treated with bisphenol S co-treated with bisphenol B] results in increased activity of ACHE protein] (PMID 39577800)
- the compound inhibits the reaction [Cytarabine results in increased activity of ACHE protein] (PMID 36419121)
- the compound inhibits the reaction [NG-Nitroarginine Methyl Ester promotes the reaction [[bisphenol F co-treated with bisphenol S co-treated with bisphenol B] results in increased activity of ACHE protein]] (PMID 39577800)
- the compound inhibits the reaction [NG-Nitroarginine Methyl Ester results in increased activity of ACHE protein] (PMID 39577800)
- the compound inhibits the reaction [Thioacetamide results in increased expression of ACTG2 mRNA] (PMID 38504479)
- the compound inhibits the reaction [[bisphenol F co-treated with bisphenol S co-treated with bisphenol B co-treated with NG-Nitroarginine Methyl Ester] results in increased activity of ADA protein] (PMID 39577800)
- the compound inhibits the reaction [[bisphenol F co-treated with bisphenol S co-treated with bisphenol B] promotes the reaction [NG-Nitroarginine Methyl Ester results in increased activity of ADA protein]] (PMID 39577800)
- the compound inhibits the reaction [[bisphenol F co-treated with bisphenol S co-treated with bisphenol B] results in increased activity of ADA protein] (PMID 39577800)
- the compound inhibits the reaction [NG-Nitroarginine Methyl Ester results in increased activity of ADA protein] (PMID 39577800)
- the compound inhibits the reaction [[Diethylnitrosamine co-treated with Carbon Tetrachloride] results in increased expression of AFP protein] (PMID 29923357)
- the compound inhibits the reaction [Diethylnitrosamine results in increased expression of AFP protein] (PMID 24012840, 35437842)
- the compound inhibits the reaction [Diethylnitrosamine results in increased expression of AFP protein alternative form] (PMID 35437842)
- the compound inhibits the reaction [Malathion results in increased activity of ALPL protein] (PMID 33510276)
- the compound inhibits the reaction [[Dietary Fats co-treated with Cholesterol, Dietary] results in increased expression of APP protein] (PMID 28734741)
- the compound inhibits the reaction [[Dietary Fats co-treated with Cholesterol, Dietary] results in increased expression of APP protein alternative form] (PMID 28734741)
- the compound inhibits the reaction [Propylthiouracil results in decreased expression of AR protein] (PMID 36506574)
- the compound affects the reaction [Ethanol affects the expression of BAX mRNA] (PMID 29085585)
- the compound inhibits the reaction [Diethylnitrosamine results in decreased expression of BAX mRNA] (PMID 35437842)
- the compound inhibits the reaction [Ethanol results in increased expression of BAX protein] (PMID 29085585)
- the compound inhibits the reaction [sodium arsenate results in increased expression of BAX mRNA] (PMID 29710533)
- the compound inhibits the reaction [sodium arsenate results in increased expression of BAX protein] (PMID 29710533)
- the compound inhibits the reaction [sodium arsenite results in increased expression of BAX protein] (PMID 30558456)
- the compound affects the reaction [Ethanol affects the expression of BCL2 mRNA] (PMID 29085585)
- the compound inhibits the reaction [[bisphenol B co-treated with bisphenol F co-treated with bisphenol S co-treated with NG-Nitroarginine Methyl Ester] results in decreased expression of BCL2 mRNA] (PMID 39577800)
- the compound inhibits the reaction [[bisphenol B co-treated with bisphenol F co-treated with bisphenol S] results in decreased expression of BCL2 mRNA] (PMID 39577800)
- the compound inhibits the reaction [[Diethylnitrosamine co-treated with Carbon Tetrachloride] results in increased expression of BCL2 mRNA] (PMID 29923357)
- the compound inhibits the reaction [Diethylnitrosamine results in increased expression of BCL2 mRNA] (PMID 35437842)
- the compound inhibits the reaction [Ethanol results in decreased expression of BCL2 protein] (PMID 29085585)
- the compound inhibits the reaction [NG-Nitroarginine Methyl Ester results in decreased expression of BCL2 mRNA] (PMID 39577800)
- the compound inhibits the reaction [sodium arsenate results in decreased expression of BCL2 mRNA] (PMID 29710533)
- the compound inhibits the reaction [sodium arsenite results in decreased expression of BCL2 protein] (PMID 30558456)
- the compound inhibits the reaction [Malathion results in increased expression of BIRC5 protein] (PMID 33510276)
- the compound inhibits the reaction [Diethylnitrosamine results in decreased expression of CASP3 mRNA] (PMID 35437842)
- the compound inhibits the reaction [Doxorubicin results in increased expression of CASP3 protein] (PMID 32394736)
- the compound inhibits the reaction [Ethanol results in increased cleavage of CASP3 protein] (PMID 29085585)
- the compound inhibits the reaction [nonylphenol results in increased expression of CASP3 protein] (PMID 37466128)
- the compound inhibits the reaction [Propylthiouracil results in increased expression of CASP3 protein] (PMID 34234489)
- the compound inhibits the reaction [sodium arsenate results in increased cleavage of CASP3 protein] (PMID 29710533)
- the compound inhibits the reaction [sodium arsenate results in increased expression of CASP3 mRNA] (PMID 29710533)
- the compound inhibits the reaction [sodium arsenite results in increased expression of CASP3 protein] (PMID 30558456)
- the compound inhibits the reaction [Tartrazine results in increased expression of CASP3 protein] (PMID 38408527)
- the compound inhibits the reaction [Ethanol results in increased cleavage of CASP8 protein] (PMID 29085585)
- the compound inhibits the reaction [Ethanol results in increased cleavage of CASP9 protein] (PMID 29085585)
- the compound analog inhibits the reaction [3-nitropropionic acid results in decreased activity of CAT protein] (PMID 27206696)
- the compound inhibits the reaction [3-nitropropionic acid results in decreased activity of CAT protein] (PMID 27206696)
- the compound inhibits the reaction [Cisplatin results in decreased activity of CAT protein] (PMID 33832332)
- the compound inhibits the reaction [Cyclophosphamide results in decreased activity of CAT protein] (PMID 20957680)
- the compound inhibits the reaction [cyhalothrin results in decreased activity of CAT protein] (PMID 26645134)
- the compound inhibits the reaction [[Dietary Fats co-treated with Cholesterol, Dietary] results in decreased expression of CAT mRNA] (PMID 28734741)
- the compound inhibits the reaction [[Diethylnitrosamine co-treated with Carbon Tetrachloride] results in decreased activity of CAT protein] (PMID 29923357)
- the compound inhibits the reaction [Diethylnitrosamine results in decreased activity of CAT protein] (PMID 35437842)
- the compound inhibits the reaction [Diethylnitrosamine results in decreased expression of CAT mRNA] (PMID 20972371)
- the compound inhibits the reaction [Doxorubicin results in decreased activity of CAT protein] (PMID 10755708)
- the compound inhibits the reaction [Propylthiouracil results in decreased expression of CAT mRNA] (PMID 34234489)
- the compound inhibits the reaction [sodium arsenite results in decreased activity of CAT protein] (PMID 30558456)
- the compound inhibits the reaction [[Streptozocin co-treated with Niacinamide] results in decreased activity of CAT protein] (PMID 21382363)
- the compound inhibits the reaction [Thioacetamide results in decreased activity of CAT protein] (PMID 38504479)
- the compound inhibits the reaction [Diethylnitrosamine results in increased expression of CCND1 protein] (PMID 24012840)
- the compound inhibits the reaction [Diethylnitrosamine results in increased expression of CCNE1 protein] (PMID 24012840)
- the compound inhibits the reaction [Diethylnitrosamine results in increased expression of CDK4 protein] (PMID 24012840)
- the compound inhibits the reaction [Diethylnitrosamine results in decreased expression of CDKN1A protein] (PMID 24012840)
- the compound inhibits the reaction [Thioacetamide results in increased expression of COL1A1 mRNA] (PMID 38504479)
- the compound inhibits the reaction [Propylthiouracil results in decreased expression of CTNNB1 mRNA] (PMID 34234489)
- the compound inhibits the reaction [Diethylnitrosamine results in decreased expression of CYP2E1 protein] (PMID 35437842)
- the compound inhibits the reaction [Doxorubicin results in increased expression of DDIT3 protein] (PMID 34392583)
- the compound inhibits the reaction [Rotenone results in increased expression of DNM1L protein] (PMID 28526446)
- the compound inhibits the reaction [Carbon Tetrachloride results in decreased expression of EPHX1 mRNA] (PMID 21994235)
- the compound inhibits the reaction [[Diethylnitrosamine co-treated with Carbon Tetrachloride] results in increased expression of FOS mRNA] (PMID 29923357)
- the compound inhibits the reaction [Cisplatin results in decreased activity of G6PD protein] (PMID 33832332)
- the compound inhibits the reaction [nonylphenol results in increased expression of GFAP protein] (PMID 37466128)
- the compound inhibits the reaction [Thioacetamide results in increased activity of GGT1 protein] (PMID 38504479)
- the compound inhibits the reaction [Malathion results in increased activity of GOT1 protein] (PMID 33510276)
- the compound inhibits the reaction [Diethylnitrosamine results in increased expression of GPC3 protein] (PMID 35437842)
- the compound inhibits the reaction [Cisplatin results in increased activity of GPT protein] (PMID 33832332)
- the compound inhibits the reaction [[Diethylnitrosamine co-treated with Carbon Tetrachloride] results in increased activity of GPT protein] (PMID 29923357)
- the compound inhibits the reaction [Diethylnitrosamine results in increased expression of GPT protein] (PMID 35437842)
- the compound inhibits the reaction [Ethanol results in increased activity of GPT protein] (PMID 29085585)
- the compound inhibits the reaction [Malathion results in increased activity of GPT protein] (PMID 33510276)
- the compound inhibits the reaction [Thioacetamide results in increased activity of GPT protein] (PMID 38504479)
- the compound inhibits the reaction [[Dietary Fats co-treated with Cholesterol, Dietary] results in decreased expression of GPX1 mRNA] (PMID 28734741)
- the compound inhibits the reaction [bisphenol A results in decreased phosphorylation of GSK3B protein] (PMID 33315269)
- the compound analog inhibits the reaction [3-nitropropionic acid results in decreased activity of GSR protein] (PMID 27206696)
- the compound inhibits the reaction [3-nitropropionic acid results in decreased activity of GSR protein] (PMID 27206696)
- the compound inhibits the reaction [Cisplatin results in decreased activity of GSR protein] (PMID 33832332)
- the compound inhibits the reaction [sodium arsenite results in decreased activity of GSR protein] (PMID 30558456)
- the compound inhibits the reaction [Thioacetamide results in decreased activity of GSR protein] (PMID 38504479)
- the compound inhibits the reaction [Diethylnitrosamine results in increased expression of GSTP1 protein] (PMID 35437842)
- the compound inhibits the reaction [Doxorubicin results in increased expression of HIF1A protein] (PMID 34392583)
- the compound inhibits the reaction [Cisplatin results in increased activity of HK1 protein] (PMID 33832332)
- the compound inhibits the reaction [Doxorubicin results in increased expression of HSPA5 protein] (PMID 34392583)
- the compound inhibits the reaction [cyhalothrin results in increased expression of IFNG mRNA] (PMID 26645134)
- the compound inhibits the reaction [cyhalothrin results in increased expression of IFNG protein] (PMID 26645134)
- the compound inhibits the reaction [cyhalothrin results in decreased expression of IL10 mRNA] (PMID 26645134)
- the compound inhibits the reaction [cyhalothrin results in decreased expression of IL10 protein] (PMID 26645134)
- the compound inhibits the reaction [Doxorubicin results in decreased expression of IL10 protein] (PMID 25268985)
- the compound inhibits the reaction [Propylthiouracil results in decreased expression of IL10 mRNA] (PMID 34234489)
- the compound inhibits the reaction [Doxorubicin results in increased expression of IL17A protein] (PMID 34392583)
- the compound inhibits the reaction [cyhalothrin results in increased expression of IL1B mRNA] (PMID 26645134)
- the compound inhibits the reaction [cyhalothrin results in increased expression of IL1B protein] (PMID 26645134)
- the compound inhibits the reaction [[Galactose co-treated with Aluminum Chloride] results in increased expression of IL1B protein] (PMID 29405769)
- the compound inhibits the reaction [Thioacetamide results in increased expression of IL1B protein] (PMID 38504479)
- the compound inhibits the reaction [cyhalothrin results in decreased expression of IL4 mRNA] (PMID 26645134)
- the compound inhibits the reaction [cyhalothrin results in decreased expression of IL4 protein] (PMID 26645134)
- the compound inhibits the reaction [cyhalothrin results in increased expression of IL6 mRNA] (PMID 26645134)
- the compound inhibits the reaction [cyhalothrin results in increased expression of IL6 protein] (PMID 26645134)
- the compound inhibits the reaction [Doxorubicin results in increased expression of IL6 protein] (PMID 25268985)
- the compound inhibits the reaction [Ethanol results in increased expression of IL6 protein] (PMID 29085585)
- the compound inhibits the reaction [sodium arsenite results in increased expression of IL6 protein] (PMID 30558456)
- the compound inhibits the reaction [[Streptozocin co-treated with Niacinamide] results in decreased expression of INS1 protein] (PMID 21382363)
- the compound inhibits the reaction [[Streptozocin co-treated with Niacinamide] results in decreased secretion of INS1 protein] (PMID 21382363)
- the compound inhibits the reaction [[Galactose co-treated with Aluminum Chloride] results in increased expression of IRF3 mRNA] (PMID 29405769)
- the compound inhibits the reaction [bisphenol A results in decreased phosphorylation of IRS1 protein] (PMID 33315269)
- the compound inhibits the reaction [Malathion results in increased expression of KIT protein] (PMID 33510276)
- the compound inhibits the reaction [Cisplatin results in decreased activity of LAP3 protein] (PMID 33832332)
- the compound inhibits the reaction [[bisphenol F co-treated with bisphenol S co-treated with bisphenol B] results in increased activity of MAOA protein] (PMID 39577800)
- the compound inhibits the reaction [NG-Nitroarginine Methyl Ester results in increased activity of MAOA protein] (PMID 39577800)
- the compound inhibits the reaction [[Diethylnitrosamine co-treated with Carbon Tetrachloride] results in increased phosphorylation of MAPK3 protein] (PMID 29923357)
- the compound inhibits the reaction [[Galactose co-treated with Aluminum Chloride] results in increased expression of MYD88 mRNA] (PMID 29405769)
- the compound inhibits the reaction [Doxorubicin results in decreased activity of NFE2L2 protein] (PMID 25268985)
- the compound inhibits the reaction [Doxorubicin results in decreased expression of NFE2L2 mRNA] (PMID 25268985)
- the compound inhibits the reaction [Propylthiouracil results in increased expression of NFKB1 mRNA] (PMID 36506574)
- the compound inhibits the reaction [nonylphenol results in increased expression of NGF protein] (PMID 37466128)
- the compound inhibits the reaction [Isoproterenol results in decreased expression of NOS1 protein] (PMID 35940283)
- the compound inhibits the reaction [Thioacetamide results in increased expression of NOS2 protein] (PMID 38504479)
- the compound inhibits the reaction [Isoproterenol results in increased expression of NOS3 protein] (PMID 35940283)
- the compound inhibits the reaction [Doxorubicin results in increased expression of NOX4 protein] (PMID 25268985)
- the compound inhibits the reaction [Isoproterenol results in decreased secretion of NPPA protein] (PMID 35940283)
- the compound inhibits the reaction [Isoproterenol results in decreased secretion of NPPB protein modified form] (PMID 35940283)
- the compound inhibits the reaction [[Diethylnitrosamine co-treated with Carbon Tetrachloride] results in increased expression of PCNA mRNA] (PMID 29923357)
- the compound inhibits the reaction [nonylphenol results in decreased expression of RBFOX3 protein] (PMID 37466128)
- the compound inhibits the reaction [[bisphenol B co-treated with bisphenol F co-treated with bisphenol S] results in increased expression of RELA mRNA] (PMID 39577800)
- the compound inhibits the reaction [Bleomycin results in increased expression of RELA protein] (PMID 22982510)
- the compound inhibits the reaction [cyhalothrin results in increased expression of RELA mRNA] (PMID 26645134)
- the compound inhibits the reaction [NG-Nitroarginine Methyl Ester promotes the reaction [[bisphenol B co-treated with bisphenol F co-treated with bisphenol S] results in increased expression of RELA mRNA]] (PMID 39577800)
- the compound inhibits the reaction [NG-Nitroarginine Methyl Ester results in increased expression of RELA mRNA] (PMID 39577800)
- the compound inhibits the reaction [Isoproterenol results in increased expression of RIPK1 protein] (PMID 35940283)
- the compound inhibits the reaction [Isoproterenol results in increased expression of RIPK3 protein] (PMID 35940283)
- the compound inhibits the reaction [Malathion results in decreased expression of SFTPB mRNA] (PMID 33510276)
- the compound inhibits the reaction [Propylthiouracil results in decreased expression of SIRT1 mRNA] (PMID 36506574)
- the compound inhibits the reaction [Propylthiouracil results in decreased expression of SIRT1 protein] (PMID 36506574)
- the compound inhibits the reaction [Thioacetamide results in increased expression of SMAD3 mRNA] (PMID 38504479)
- the compound inhibits the reaction [Thioacetamide results in increased expression of SMAD7 mRNA] (PMID 38504479)
- the compound inhibits the reaction [[Dietary Fats co-treated with Cholesterol, Dietary] results in decreased expression of SOD1 mRNA] (PMID 28734741)
- the compound inhibits the reaction [[Dietary Fats co-treated with Cholesterol, Dietary] results in decreased expression of SOD2 mRNA] (PMID 28734741)
- the compound inhibits the reaction [[Dietary Fats co-treated with Cholesterol, Dietary] results in decreased expression of SOD3 mRNA] (PMID 28734741)
- the compound inhibits the reaction [Thioacetamide results in increased expression of TGFB1I1 mRNA] (PMID 38504479)
- the compound inhibits the reaction [[Galactose co-treated with Aluminum Chloride] results in increased expression of TICAM1 mRNA] (PMID 29405769)
- the compound inhibits the reaction [[Galactose co-treated with Aluminum Chloride] results in increased expression of TLR2 mRNA] (PMID 29405769)
- the compound inhibits the reaction [[Galactose co-treated with Aluminum Chloride] results in increased expression of TLR4 mRNA] (PMID 29405769)
- the compound inhibits the reaction [Cyclophosphamide results in increased expression of TNF protein] (PMID 20957680)
- the compound inhibits the reaction [cyhalothrin results in increased expression of TNF mRNA] (PMID 26645134)
- the compound inhibits the reaction [cyhalothrin results in increased expression of TNF protein] (PMID 26645134)
- the compound inhibits the reaction [Doxorubicin results in increased expression of TNF protein] (PMID 25268985, 34392583)
- the compound inhibits the reaction [Ethanol results in increased expression of TNF protein] (PMID 29085585)
- the compound inhibits the reaction [[Galactose co-treated with Aluminum Chloride] results in increased expression of TNF protein] (PMID 29405769)
- the compound inhibits the reaction [Propylthiouracil results in increased expression of TNF mRNA] (PMID 36506574)
- the compound inhibits the reaction [Propylthiouracil results in increased expression of TNF protein] (PMID 36506574)
- the compound inhibits the reaction [sodium arsenite results in increased expression of TNF protein] (PMID 30558456)
- the compound inhibits the reaction [Thioacetamide results in increased expression of TNF protein] (PMID 38504479)
- the compound inhibits the reaction [Isoproterenol results in increased secretion of TNNI3 protein] (PMID 35940283)
- the compound inhibits the reaction [[bisphenol B co-treated with bisphenol F co-treated with bisphenol S co-treated with NG-Nitroarginine Methyl Ester] results in increased expression of TP53 mRNA] (PMID 39577800)
- the compound inhibits the reaction [[bisphenol B co-treated with bisphenol F co-treated with bisphenol S] results in increased expression of TP53 mRNA] (PMID 39577800)
- the compound inhibits the reaction [NG-Nitroarginine Methyl Ester results in increased expression of TP53 mRNA] (PMID 39577800)

Effects on cell and tissue processes:
- the compound inhibits the reaction [Thioacetamide results in increased 5'-nucleotidase activity], in Serum (PMID 38504479)
- the compound inhibits the reaction [Cisplatin results in increased acid phosphatase activity], in Liver (PMID 33832332)
- the compound inhibits the reaction [[[bisphenol F co-treated with bisphenol S co-treated with bisphenol B co-treated with NG-Nitroarginine Methyl Ester] results in increased adenosine deaminase activity] which results in increased activity of ADA protein], in Corpus Striatum (PMID 39577800)
- the compound inhibits the reaction [[bisphenol F co-treated with bisphenol S co-treated with bisphenol B] promotes the reaction [[NG-Nitroarginine Methyl Ester results in increased adenosine deaminase activity] which results in increased activity of ADA protein]], in Corpus Striatum (PMID 39577800)
- the compound inhibits the reaction [[[bisphenol F co-treated with bisphenol S co-treated with bisphenol B] results in increased adenosine deaminase activity] which results in increased activity of ADA protein], in Corpus Striatum (PMID 39577800)
- the compound inhibits the reaction [[NG-Nitroarginine Methyl Ester results in increased adenosine deaminase activity] which results in increased activity of ADA protein], in Corpus Striatum (PMID 39577800)
- the compound inhibits the reaction [Cisplatin results in decreased alkaline phosphatase activity], in Liver (PMID 33832332)
- the compound inhibits the reaction [[Diethylnitrosamine co-treated with Carbon Tetrachloride] results in increased alkaline phosphatase activity], in Serum (PMID 29923357)
- the compound inhibits the reaction [Ethanol results in increased alkaline phosphatase activity], in Serum (PMID 29085585)
- the compound inhibits the reaction [Thioacetamide results in increased alkaline phosphatase activity], in Serum (PMID 38504479)
- the compound results in decreased alkaline phosphatase activity, in Serum (PMID 29923357)
- the compound inhibits the reaction [[Galactose co-treated with Aluminum Chloride] results in increased amyloid fibril formation], in Corpus Striatum (PMID 29405769)
- the compound inhibits the reaction [Tartrazine results in decreased antioxidant activity], in Blood, Serum (PMID 38408527)
- the compound inhibits the reaction [Cisplatin results in increased apoptotic chromosome condensation], in Hepatocytes (PMID 33832332)
- the compound inhibits the reaction [Doxorubicin results in increased apoptotic chromosome condensation], in Hippocampus, Cell Nucleus (PMID 34392583)
- the compound inhibits the reaction [[[bisphenol B co-treated with bisphenol F co-treated with bisphenol S co-treated with NG-Nitroarginine Methyl Ester] results in increased apoptotic process] which results in increased expression of TP53 protein], in Corpus Striatum (PMID 39577800)
- the compound inhibits the reaction [[[bisphenol B co-treated with bisphenol F co-treated with bisphenol S] results in increased apoptotic process] which results in increased expression of TP53 protein], in Corpus Striatum (PMID 39577800)
- the compound inhibits the reaction [Doxorubicin results in increased apoptotic process], in Testis (PMID 32394736)
- the compound inhibits the reaction [[NG-Nitroarginine Methyl Ester results in increased apoptotic process] which results in increased expression of TP53 protein], in Corpus Striatum (PMID 39577800)
- the compound inhibits the reaction [[[bisphenol B co-treated with bisphenol F co-treated with bisphenol S] promotes the reaction [NG-Nitroarginine Methyl Ester results in increased astrocyte activation]] which results in increased expression of GFAP protein], in Corpus Striatum (PMID 39577800)

Compound: thymoquinone (MeSH C003466)
